# follicle stimulating hormone receptor
KEGG ortholog K04247
Symbol: FSHR

[Pathways]
cAMP signaling pathway (map04024)
Neuroactive ligand-receptor interaction (map04080)
Hormone signaling (map04081)
map04900 (map04900)
Ovarian steroidogenesis (map04913)

[Diseases]
Ovarian dysgenesis (H00599)
Ovarian hyperstimulation syndrome (H01039)

[Functional classification]
KEGG Orthology (KO) > Brite Hierarchies > Protein families: signaling and cellular processes > G protein-coupled receptors
G protein-coupled receptors > Rhodopsin family > Peptide > Follicle stimulating hormone (FSH)

[Genes in model organisms]
Homo sapiens (human): FSHR
Mus musculus (house mouse): Fshr
Rattus norvegicus (rat): Fshr
Danio rerio (zebrafish): fshr

[Cross-references]
GO: 0004963
TC: 9.A.14.1.5

[References]
Kelton CA et al. The cloning of the human follicle stimulating hormone receptor and its expression in COS-7, CHO, and Y-1 cells. Mol Cell Endocrinol 89:141-51 (1992) PMID:1301382
